# rplK->rplL operon

Organism: Bacillus subtilis 168
Source: SubtiWiki

Genes in order:
1. rplK (BSU_01020): ribosomal protein L11 (uL11)
2. rplA (BSU_01030): ribosomal protein L1 (uL1)
3. BSU_misc_RNA_3 (BSU_misc_RNA_3)
4. rplJ (BSU_01040): ribosomal protein L10 (uL10)
5. rplL (BSU_01050): ribosomal protein L12 (bL12)

Negative regulation: stringent response
